GRIK1-GRIK2 complex
Homo sapiens, CORUM

The kainate receptor family is comprised of the GluR5, GluR6, GluR7, KA1 and KA2 receptor subunits. Native kainate receptors form ion channels from homomeric and heteromeric combinations of these five receptor subunits (PMID: 15033339).

Synonyms: GluR5-GluR6 complex
Functions: glutamate-gated receptor activity; kainate selective glutamate receptor activity; kainate selective glutamate receptor complex
Drugs: Topiramate reduces membrane depolarization by AMPA/Kainate receptors. The efficacy of topiramate in migraine is likely due to inhibitory effects on the AMPA and kainate subtypes of glutamate receptors and, to a lesser extent, voltage-gated calcium channels (PMID: 32119417). Topiramate was also found to alter the gut microbiome to aid in its anti-seizure effect (PMID: 37942078).
Cell line: HEK293 cells
Purification: affinity technology
Reference: PMID 15033339

Subunits (2):
- GRIK2 (glutamate ionotropic receptor kainate type subunit 2): Glutamate receptor ionotropic, kainate 2
- GRIK1 (glutamate ionotropic receptor kainate type subunit 1): Glutamate receptor ionotropic, kainate 1
